Reaction: NADH + H+ + N-Carbobenzoxy-6-amino-2-oxohexanoic acid <-> NAD+ + N-Carbobenzoxy-L-oxylysine (SABIO-RK)
MetaNetX Reaction: MNXR132112

Lactobacillus confusus: With NAD(+) or NADP(+) as acceptor (EC 1.1.1). Source: Transformation of N epsilon-CBZ-L-lysine to CBZ-L-oxylysine using L-amino acid oxidase from Providencia alcalifaciens and L-2-hydroxy-isocaproate dehydrogenase from Lactobacillus confusus (PMID 1368913).
  - N-Carbobenzoxy-6-amino-2-oxohexanoic acid + H+ + NADH => NAD+ + N-Carbobenzoxy-L-oxylysine; rate law Michaelis-Menten; pH 7.4, 25 °C; concentration(NADH) 0.0002 M, concentration(N-Carbobenzoxy-6-amino-2-oxohexanoic acid) 0 to 0.01 M, Km(N-Carbobenzoxy-6-amino-2-oxohexanoic acid) 0.0104 M, concentration(unknown compound) 0.001 mg/ml
  - NADH + H+ + N-Carbobenzoxy-6-amino-2-oxohexanoic acid => NAD+ + N-Carbobenzoxy-L-oxylysine; rate law Michaelis-Menten; pH 7.4, 25 °C; concentration(N-Carbobenzoxy-6-amino-2-oxohexanoic acid) 0.004 M, Km(NADH) 1.2e-05 M, concentration(unknown compound) 0.001 mg/ml, concentration(NADH) 0 to 0.001 M